Participants:
- L-tryptophan [L-tryptophan zwitterion]: CHEBI:57912; formula C11H12N2O2, charge 0; SMILES [NH3+][C@@H](Cc1c[nH]c2ccccc12)C(=O)[O-]
- S-adenosyl-L-methionine [S-adenosyl-L-methionine zwitterion]: CHEBI:59789; formula C15H23N6O5S, charge 1; SMILES C[S+](CC[C@H]([NH3+])C(=O)[O-])C[C@H]1O[C@@H](n2cnc3c(N)ncnc32)[C@H](O)[C@@H]1O
- N(alpha)-methyl-L-tryptophan [Nα-methyl-L-tryptophan zwitterion]: CHEBI:57283; formula C12H14N2O2, charge 0; SMILES C[NH2+][C@@H](Cc1c[nH]c2ccccc12)C(=O)[O-]
- S-adenosyl-L-homocysteine [S-adenosyl-L-homocysteine zwitterion]: CHEBI:57856; formula C14H20N6O5S, charge 0; SMILES Nc1ncnc2c1ncn2[C@@H]1O[C@H](CSCC[C@H]([NH3+])C(=O)[O-])[C@@H](O)[C@H]1O
- H(+) [hydron]: CHEBI:15378; formula H, charge 1; SMILES [H+]
Reaction SMILES (left to right): [NH3+][C@@H](CC1=CNC2=C1C=CC=C2)C(=O)[O-].C[S+](CC[C@H]([NH3+])C(=O)[O-])C[C@H]1O[C@@H](N2C=NC3=C2N=CN=C3N)[C@H](O)[C@@H]1O>>C[NH2+][C@@H](CC1=CNC2=C1C=CC=C2)C(=O)[O-].NC1=NC=NC2=C1N=CN2[C@@H]1O[C@H](CSCC[C@H]([NH3+])C(=O)[O-])[C@@H](O)[C@H]1O.[H+]
Status: approved, chemically balanced.

Enzymes curated in Swiss-Prot (1 proteins, 1 organisms):
- Psilocybe serbica: trpM, L-tryptophan methyltransferase trpM (A0A346RP51; physiological direction left-to-right; experimental; PMID:30098085)

Literature: PMID:30098085

These participants make up RHEA:80771: L-tryptophan + S-adenosyl-L-methionine = N(alpha)-methyl-L-tryptophan + S-adenosyl-L-homocysteine + H(+)
Cross-references: KEGG R00683
